BioModels MODEL1006230102: Waugh2006_WoundHealing_Diabetic_ModelD

Publication: PMID 17650100

This a model from the article:
Modeling the effects of treating diabetic wounds with engineered skin substitutes.
Waugh HV, Sherratt JA. Wound Repair Regen 2007 Jul-Aug;15(4):556-65 17650100 ,
Abstract:
In this paper, a novel mathematical model of wound healing in both normal and diabetic cases is presented, focusing upon the effects of adding two currently available commercial engineered skin substitute therapies to the wound (Apligraf) and Dermagraft). Our work extends a previously developed model, which considers inflammatory and repair macrophage dynamics in normal and diabetic wound healing. Here, we extend the model to include equations for platelet-derived growth factor concentration, fibroblast density, collagen density, and hyaluronan concentration. This enables us to examine the variation of these components in both normal and diabetic wound healing cases, and to model the treatment protocols of these therapies. Within the context of our model, we find that the key component to successful healing in diabetic wounds is hyaluronan and that the therapies work by increasing the amount of hyaluronan available in the wound environment. The time-to-healing results correlate with those observed in clinical trials and the model goes some way to establishing an understanding of why diabetic wounds do not heal, and how these treatments affect the diabetic wound environment to promote wound closure.
This model was taken from the CellML repository and automatically converted to SBML.
The original model was: Waugh HV, Sherratt JA. (2007) - version=1.0
The original CellML model was created by:
Catherine Lloyd
The University of Auckland


Rules and equations
- d(phi_I)/dt = alpha * K_T + k1 * k2 * phi_I * (1 - (k3 * (phi_I + phi_R) + k5 * F + k6 * C)) - d1 * phi_I
- d(phi_R)/dt = (1 - alpha) * K_T + k1 * k2 * phi_R * (1 - (k3 * (phi_I + phi_R) + k5 * F + k6 * C)) - d1 * phi_R
- d(T)/dt = k4 * phi_I + k7 * F + Apligraf_T - d2 * T
- d(P)/dt = k8 * (phi_I + phi_R) + k9 * F + Apligraf_P - d3 * P
- d(F)/dt = M_P + k10 * F * (1 - (k3 * (phi_I + phi_R) + k5 * F + k6 * C)) + Apligraf_F - d4 * F
- d(C)/dt = k11 * F * f_T * g_C + Apligraf_C - d5 * F * C
- d(H)/dt = k12 * F + Apligraf_H - d6 * H
- Apligraf_T = {0 if time_environment >= 0 and time_environment < 28; 0.4 if time_environment >= 28 and time_environment < 29; 0 if time_environment >= 29 and time_environment < 35; 0.4 if time_environment >= 35 and time_environment < 36; 0 if time_environment >= 36 and time_environment < 42; 0.4 if time_environment >= 42 and time_environment < 43; 0 if time_environment >= 43 and time_environment < 49; 0.4 if time_environment >= 49 and time_environment < 50; 0 if time_environment >= 50 and time_environment < 56; 0.4 if time_environment >= 56 and time_environment < 57; 0 if time_environment >= 57 and time_environment < 63; 0.4 if time_environment >= 63 and time_environment < 64; 0 if time_environment >= 64 and time_environment < 70; 0.4 if time_environment >= 70 and time_environment < 71; 0 if time_environment >= 71 and time_environment < 77; 0.4 if time_environment >= 77 and time_environment < 78; otherwise 0}
- Apligraf_P = {0 if time_environment >= 0 and time_environment < 28; 1 if time_environment >= 28 and time_environment < 29; 0 if time_environment >= 29 and time_environment < 35; 1 if time_environment >= 35 and time_environment < 36; 0 if time_environment >= 36 and time_environment < 42; 1 if time_environment >= 42 and time_environment < 43; 0 if time_environment >= 43 and time_environment < 49; 1 if time_environment >= 49 and time_environment < 50; 0 if time_environment >= 50 and time_environment < 56; 1 if time_environment >= 56 and time_environment < 57; 0 if time_environment >= 57 and time_environment < 63; 1 if time_environment >= 63 and time_environment < 64; 0 if time_environment >= 64 and time_environment < 70; 1 if time_environment >= 70 and time_environment < 71; 0 if time_environment >= 71 and time_environment < 77; 1 if time_environment >= 77 and time_environment < 78; otherwise 0}
- Apligraf_F = {0 if time_environment >= 0 and time_environment < 28; 8000 if time_environment >= 28 and time_environment < 29; 0 if time_environment >= 29 and time_environment < 35; 8000 if time_environment >= 35 and time_environment < 36; 0 if time_environment >= 36 and time_environment < 42; 8000 if time_environment >= 42 and time_environment < 43; 0 if time_environment >= 43 and time_environment < 49; 8000 if time_environment >= 49 and time_environment < 50; 0 if time_environment >= 50 and time_environment < 56; 8000 if time_environment >= 56 and time_environment < 57; 0 if time_environment >= 57 and time_environment < 63; 8000 if time_environment >= 63 and time_environment < 64; 0 if time_environment >= 64 and time_environment < 70; 8000 if time_environment >= 70 and time_environment < 71; 0 if time_environment >= 71 and time_environment < 77; 8000 if time_environment >= 77 and time_environment < 78; otherwise 0}
- Apligraf_C = {0 if time_environment >= 0 and time_environment < 28; 18.75 if time_environment >= 28 and time_environment < 29; 0 if time_environment >= 29 and time_environment < 35; 18.75 if time_environment >= 35 and time_environment < 36; 0 if time_environment >= 36 and time_environment < 42; 18.75 if time_environment >= 42 and time_environment < 43; 0 if time_environment >= 43 and time_environment < 49; 18.75 if time_environment >= 49 and time_environment < 50; 0 if time_environment >= 50 and time_environment < 56; 18.75 if time_environment >= 56 and time_environment < 57; 0 if time_environment >= 57 and time_environment < 63; 18.75 if time_environment >= 63 and time_environment < 64; 0 if time_environment >= 64 and time_environment < 70; 18.75 if time_environment >= 70 and time_environment < 71; 0 if time_environment >= 71 and time_environment < 77; 18.75 if time_environment >= 77 and time_environment < 78; otherwise 0}
- Apligraf_H = {0 if time_environment >= 0 and time_environment < 28; 80 if time_environment >= 28 and time_environment < 29; 0 if time_environment >= 29 and time_environment < 35; 80 if time_environment >= 35 and time_environment < 36; 0 if time_environment >= 36 and time_environment < 42; 80 if time_environment >= 42 and time_environment < 43; 0 if time_environment >= 43 and time_environment < 49; 80 if time_environment >= 49 and time_environment < 50; 0 if time_environment >= 50 and time_environment < 56; 80 if time_environment >= 56 and time_environment < 57; 0 if time_environment >= 57 and time_environment < 63; 80 if time_environment >= 63 and time_environment < 64; 0 if time_environment >= 64 and time_environment < 70; 80 if time_environment >= 70 and time_environment < 71; 0 if time_environment >= 71 and time_environment < 77; 80 if time_environment >= 77 and time_environment < 78; otherwise 0}
- K_T = tau1_K_T * T^3 + tau2_K_T * T^2 + tau3_K_T * T + tau4_K_T
- M_P = tau1_M_P * P^3 + tau2_M_P * P^2 + tau3_M_P * P + tau4_M_P
- f_T = tau1_f_T * T^3 + tau2_f_T * T^2 + tau3_f_T * T + tau4_f_T
- g_C = tau1_g_C * C^3 + tau2_g_C * C^2 + tau3_g_C * C + tau4_g_C
- alpha = -0.197 * log10(H) + 0.4407

Parameters
time_environment (time) day; phi_I = 200 cells per mm3; phi_R = 200 cells per mm3; T = 6 pg per mm3; P = 2 pg per mm3; F = 50 cells per mm3; C = 10 microg per mm3; H = 0.01 microg per mm3; tau1_K_T (tau1) = -2.47 mm6 cells per pg3 day; tau2_K_T (tau2) = 21.94 mm3 cells per pg2 day; tau3_K_T (tau3) = 6.41 cells per pg per day; tau4_K_T (tau4) = 1.75 cells per mm3 per day
tau1_M_P (tau1) = 15.333 mm6 cells per pg3 day; tau2_M_P (tau2) = -167.21 mm3 cells per pg2 day; tau3_M_P (tau3) = 452.38 cells per pg per day; tau4_M_P (tau4) = 2.6593 cells per mm3 per day; tau1_f_T (tau1) = 0.0092 mm9 per pg3; tau2_f_T (tau2) = -0.1552 mm6 per pg2; tau3_f_T (tau3) = 0.6279 mm3 per pg; tau4_f_T (tau4) = 0.2527; tau1_g_C (tau1) = -4.33e-10 mm9 per microg3; tau2_g_C (tau2) = 9e-07 mm6 per microg2; tau3_g_C (tau3) = -0.00055 mm3 per microg; tau4_g_C (tau4) = 0.13
k1 = 0.05; k2 = 0.693 per day; k3 = 0.002 mm3 per cells; k4 = 0.07 pg per cells per day; k5 = 0.0025 mm3 per cells; k6 = 0.0004 mm3 per microg; k7 = 0.004 pg per cells per day; k8 = 0.015 pg per cells per day; k9 = 0.0015 pg per cells per day; k10 = 0.924 per day; k11 = 5 microg per cells per day; k12 = 0.001 microg per cells per day
d1 = 0.2 per day; d2 = 9.1 per day; d3 = 4 per day; d4 = 2.5 per day; d5 = 1.5e-05 mm3 per cells per day; d6 = 0.7 per day